MNXR130294: reaction in the MetaNetX namespace

Reaction: D-ribose (MNXM1108051) + NADP(+) (MNXM5) = H(+) (MNXM1) + D-ribono-1,4-lactone (MNXM48597) + NADPH (MNXM738702)
Mass and charge balanced.
EC numbers: 1.1.1.179 (D-xylose 1-dehydrogenase (NADP(+), D-xylono-1,5-lactone-forming)); 1.3.1.20 (trans-1,2-dihydrobenzene-1,2-diol dehydrogenase)

The same reaction in each source database:
- SABIO-RK 11180: NADP+ + D-Ribose = H+ + NADPH + D-Ribono-1,4-lactone
